Myot (MGI:MGI:1889800)
GO-CAM causal activity model. Organism: Mus musculus.

Annotated activities:
- Myot has alpha-actinin binding [sequence orthology: PMID 10958653]
Other statements:
- Myot (located in Z disc (part of striated muscle tissue)) [direct assay: PMID 19047374]
- Myot (located in Z disc) [sequence orthology: PMID 10958653]